Reaction: alpha,omega-Diamine + 2-oxoglutarate + H(+) = omega-Aminoaldehyde + L-glutamate
Mass and charge balanced.
Compounds:
- alpha,omega-Diamine (MNXM10641; keggC:C02896), C4H12N2, charge 0, SMILES NCCCCN
- 2-oxoglutarate (MNXM1368744; chebi:16810), C5H4O5, charge -2, SMILES O=C([O-])CCC(=O)C(=O)[O-]
- H(+) (MNXM1; mnx:PROTON), H, charge 1, SMILES [H+]
- omega-Aminoaldehyde (MNXM12529; keggC:C02903), C4H9NO, charge 0, SMILES NCCCC=O
- L-glutamate (MNXM741173; chebi:29985), C5H8NO4, charge -1, SMILES [NH3+][C@@H](CCC(=O)[O-])C(=O)[O-]

The same reaction in each source database:
- KEGG: alpha,omega-Diamine + 2-Oxoglutarate <=> omega-Aminoaldehyde + L-Glutamate

Names: diamine:2-oxoglutarate aminotransferase; diamine transaminase
EC numbers: 2.6.1.29 (diamine transaminase)
Source identifiers: KEGG R07275
MetaNetX MNXR110958
